Striking the target in iron overload disorders
Striking the target in iron overload disorders. Karin E. Finberg. J Clin Invest. 2013 Apr 1;123(4):1424-1427. PMC3613936, F2

(A) Shown in a schematized hepatocyte is the pathway that TMPRSS6 modulates to dampen hepcidin expression. Binding of the BMP6 ligand to BMP receptors (BMPRs) at the plasma membrane activates SMAD proteins, which translocate to the nucleus to activate hepcidin transcription. The membrane-associated protein HJV, which functions as a BMP coreceptor, augments hepcidin signaling through this pathway. TMPRSS6 dampens hepcidin signaling by cleaving HJV from the cell membrane. When liver iron stores increase, BMP6 production by the liver is also increased, thereby inducing hepcidin synthesis. (B) In the presence of Tmprss6-ASOs, Tmprss6 mRNA is degraded by RNase H. The resulting reduction in TMPRSS6 protein leads to enhanced BMP signaling for hepcidin transcription. For simplicity, other hepcidin-modulating pathways, as well as other proteins that interact with the BMP pathway, are not shown.

Candidate Homo sapiens genes, from OCR of the figure and alias matching: HJV, TMPRSS6, BMP6
